Pathway: L-homocysteine biosynthesis
Organism: Mycolicibacterium paratuberculosis (strain ATCC BAA-968 / K-10) (Mycobacterium paratuberculosis)

Class: Amino-acid biosynthesis

Sub-pathway: L-homocysteine from S-adenosyl-L-homocysteine
Step 1 of 1: Adenosylhomocysteinase, gene ahcY (MAP_3362c), UniProt Q73UK6, EC 3.13.2.1
  S-adenosyl-L-homocysteine + H2O = L-homocysteine + adenosine [RHEA:21708]
  Cofactors: NAD(+)
  Location: Cytoplasm
  Evidence for the pathway: by sequence model
